ANKRD20A5P (Homo sapiens): relations recorded in Comparative Toxicogenomics Database
This database curates links between chemicals and genes. Its gene-to-gene pairs are inferred by rule, often only because both genes are linked to the same chemical, so the cited papers may not show a direct effect.

ANKRD20A5P has its state changed by ABCC1 [PMID 12018890, 23052202, 26598702]; AQP9 [PMID 15336539, 16968895, 19100828, 23563754, 25953102, 26598702]; CSF3 [PMID 22940758, 26598702]; SLC2A1 [PMID 17064664, 26598702].
ANKRD20A5P is affected by Arsenic Trioxide [PMID 26598702]; gold molecular entity [PMID 34973136]; tris(2-butoxyethyl) phosphate [PMID 29024780]; valproic acid [PMID 29154799].